EC 4.2.1.106: bile-acid 7alpha-dehydratase (BRENDA)
Synonyms: baiE
MetaCyc pathways: bile acid 7alpha-dehydroxylation

Protein in [Clostridium] scindens: B0NI18, baiE (P19412) [Bhowmik 2016]
Natural substrates and products in [Clostridium] scindens: 7alpha-hydroxy-3-oxochol-4-en-24-oyl-CoA -> 3-oxochola-4,6-dien-24-oyl-CoA [Bhowmik 2016]
Substrates and products in [Clostridium] scindens: 7alpha-hydroxy-3-oxochol-4-en-24-oate -> 3-oxochola-4,6-dien-24-oate [Bhowmik 2016]
KM in [Clostridium] scindens: 1.2 mM for 7alpha-hydroxy-3-oxochol-4-en-24-oyl-CoA (25°C in 20 mM Tris-HCl, pH 7.3) [Bhowmik 2016]; 4 mM for 7alpha-hydroxy-3-oxochol-4-en-24-oyl-CoA (25°C in 20 mM Tris-HCl pH 7.3) [Bhowmik 2016]; 9.9 mM for 7alpha-hydroxy-3-oxochol-4-en-24-oate (25°C in 20 mM Tris-HCl pH 7.3) [Bhowmik 2016]; 11 mM for 7alpha-hydroxy-3-oxochol-4-en-24-oate (25°C in 20 mM Tris-HCl, pH 7.3) [Bhowmik 2016]
kcat in [Clostridium] scindens: 15 s-1 for 7alpha-hydroxy-3-oxochol-4-en-24-oyl-CoA (25°C in 20 mM Tris-HCl, pH 7.3) [Bhowmik 2016]; 18 s-1 for 7alpha-hydroxy-3-oxochol-4-en-24-oate (25°C in 20 mM Tris-HCl, pH 7.3) [Bhowmik 2016]; 24 s-1 for 7alpha-hydroxy-3-oxochol-4-en-24-oate (25°C in 20 mM Tris-HCl pH 7.3) [Bhowmik 2016]; 98 s-1 for 7alpha-hydroxy-3-oxochol-4-en-24-oyl-CoA (25°C in 20 mM Tris-HCl pH 7.3) [Bhowmik 2016]
kcat/KM in [Clostridium] scindens: 1.6 mM-1 s-1 for 7alpha-hydroxy-3-oxochol-4-en-24-oate (25°C in 20 mM Tris-HCl, pH 7.3) [Bhowmik 2016]; 2.4 mM-1 s-1 for 7alpha-hydroxy-3-oxochol-4-en-24-oate (25°C in 20 mM Tris-HCl pH 7.3) [Bhowmik 2016]; 12.5 mM-1 s-1 for 7alpha-hydroxy-3-oxochol-4-en-24-oyl-CoA (25°C in 20 mM Tris-HCl, pH 7.3) [Bhowmik 2016]; 24.5 mM-1 s-1 for 7alpha-hydroxy-3-oxochol-4-en-24-oyl-CoA (25°C in 20 mM Tris-HCl pH 7.3) [Bhowmik 2016]
Variants in [Clostridium] scindens: D106N (inactive mutant) [Bhowmik 2016]; D35N (inactive mutant) [Bhowmik 2016]; H83N (inactive mutant) [Bhowmik 2016]; R146Q (inactive mutant) [Bhowmik 2016]; Y126F (strongly reduced activity compared to wild type) [Bhowmik 2016]; Y30F (inactive mutant) [Bhowmik 2016]; Y54A (inactive mutant) [Bhowmik 2016]; Y54F (reduced activity compared to wild type) [Bhowmik 2016]
Names used in [Clostridium] scindens: baiE [Bhowmik 2016]

Protein in Peptacetobacter hiranonis: type strain TO-931 [Kitahara 2001]; baiE (Q9RB47) [Bhowmik 2016]
Natural substrates and products in Peptacetobacter hiranonis: 7alpha,12alpha-dihydroxy-3-oxochol-4-enoate -> 12alpha-hydroxy-3-oxocholate-4,6-dienoate [Kitahara 2001]; 7alpha-hydroxy-3-oxochol-4-en-24-oyl-CoA -> 3-oxochola-4,6-dien-24-oyl-CoA [Bhowmik 2016]
Substrates and products in Peptacetobacter hiranonis: 7alpha-hydroxy-3-oxochol-4-en-24-oate -> 3-oxochola-4,6-dien-24-oate [Bhowmik 2016]
KM in Peptacetobacter hiranonis: 25 mM for 7alpha-hydroxy-3-oxochol-4-en-24-oate (25°C in 20 mM Tris-HCl, pH 7.3) [Bhowmik 2016]; 208 mM for 7alpha-hydroxy-3-oxochol-4-en-24-oyl-CoA (25°C in 20 mM Tris-HCl, pH 7.3) [Bhowmik 2016]
kcat in Peptacetobacter hiranonis: 4.4 s-1 for 7alpha-hydroxy-3-oxochol-4-en-24-oate (25°C in 20 mM Tris-HCl, pH 7.3) [Bhowmik 2016]; 22.2 s-1 for 7alpha-hydroxy-3-oxochol-4-en-24-oyl-CoA (25°C in 20 mM Tris-HCl, pH 7.3) [Bhowmik 2016]
kcat/KM in Peptacetobacter hiranonis: 0.1 mM-1 s-1 for 7alpha-hydroxy-3-oxochol-4-en-24-oyl-CoA (25°C in 20 mM Tris-HCl, pH 7.3) [Bhowmik 2016]; 0.2 mM-1 s-1 for 7alpha-hydroxy-3-oxochol-4-en-24-oate (25°C in 20 mM Tris-HCl, pH 7.3) [Bhowmik 2016]
Names used in Peptacetobacter hiranonis: baiE [Bhowmik 2016]

Protein in Eubacterium sp.: studied in [Coleman 1987, Dawson 1996]
Natural substrates and products in Eubacterium sp.: 7alpha,12alpha-dihydroxy-3-oxochol-4-enoate -> 12alpha-hydroxy-3-oxocholate-4,6-dienoate [Coleman 1987, Dawson 1996]
Substrates and products in Eubacterium sp.: 7alpha-hydroxy-3-oxochol-4-enoate -> 3-oxocholate-4,6-dienoate (84% of activity with 7alpha,12alpha-dihydroxy-3-oxochol-4-enoate) [Dawson 1996]
KM in Eubacterium sp.: 0.16 mM for 7alpha,12alpha-dihydroxy-3-oxochol-4-enoate (pH 7.5) [Dawson 1996]
Subunits in Eubacterium sp.: dimer (2 * 23000, SDS-PAGE) [Dawson 1996]; dimer (2 * 19500, deduced from nucleotide sequence) [Dawson 1996]
Molecular weight in Eubacterium sp.: 114000 Da (gel filtration) [Coleman 1987]; 19500 Da (2 * 19500, deduced from nucleotide sequence) [Dawson 1996]; 23000 Da (2 * 23000, SDS-PAGE) [Dawson 1996]; 36000 Da (gel filtration) [Dawson 1996]
Cloning in Eubacterium sp.: expression in Escherichia coli [Dawson 1996]
Purification in Eubacterium sp.: DE-52, Phenyl-Sepharose, HPLC-DEAE, gel filtration [Dawson 1996]

Protein in [Clostridium] hylemonae: baiE (B4YSU1) [Bhowmik 2016]
Natural substrates and products in [Clostridium] hylemonae: 7alpha-hydroxy-3-oxochol-4-en-24-oyl-CoA -> 3-oxochola-4,6-dien-24-oyl-CoA [Bhowmik 2016]
Substrates and products in [Clostridium] hylemonae: 7alpha-hydroxy-3-oxochol-4-en-24-oate -> 3-oxochola-4,6-dien-24-oate [Bhowmik 2016]
KM in [Clostridium] hylemonae: 11.4 mM for 7alpha-hydroxy-3-oxochol-4-en-24-oyl-CoA (25°C in 20 mM Tris-HCl, pH 7.3) [Bhowmik 2016]; 21 mM for 7alpha-hydroxy-3-oxochol-4-en-24-oate (25°C in 20 mM Tris-HCl, pH 7.3) [Bhowmik 2016]
kcat in [Clostridium] hylemonae: 12.6 s-1 for 7alpha-hydroxy-3-oxochol-4-en-24-oyl-CoA (25°C in 20 mM Tris-HCl, pH 7.3) [Bhowmik 2016]; 18.6 s-1 for 7alpha-hydroxy-3-oxochol-4-en-24-oate (25°C in 20 mM Tris-HCl, pH 7.3) [Bhowmik 2016]
kcat/KM in [Clostridium] hylemonae: 0.9 mM-1 s-1 for 7alpha-hydroxy-3-oxochol-4-en-24-oate (25°C in 20 mM Tris-HCl, pH 7.3) [Bhowmik 2016]; 1.1 mM-1 s-1 for 7alpha-hydroxy-3-oxochol-4-en-24-oyl-CoA (25°C in 20 mM Tris-HCl, pH 7.3) [Bhowmik 2016]
Names used in [Clostridium] hylemonae: baiE [Bhowmik 2016]

Protein in Clostridium sp.: studied in [Wells 2000]
Natural substrates and products in Clostridium sp.: 7alpha,12alpha-dihydroxy-3-oxochol-4-enoate -> 12alpha-hydroxy-3-oxocholate-4,6-dienoate [Wells 2000]
Cloning in Clostridium sp.: cloning of bai operon containing BaiE gene coding for bile acid 7alpha-dehydratase [Wells 2000]

Protein in Eubacterium sp. VPI 12708: studied in [Coleman 1987, Dawson 1996]
Natural substrates and products in Eubacterium sp. VPI 12708: 7alpha,12alpha-dihydroxy-3-oxochol-4-enoate -> 12alpha-hydroxy-3-oxocholate-4,6-dienoate [Coleman 1987, Dawson 1996]
Substrates and products in Eubacterium sp. VPI 12708: 7alpha-hydroxy-3-oxochol-4-enoate -> 3-oxocholate-4,6-dienoate (84% of activity with 7alpha,12alpha-dihydroxy-3-oxochol-4-enoate) [Dawson 1996]

Protein in Peptacetobacter hiranonis DSM 13275: baiE (Q9RB47) [Bhowmik 2016]
Natural substrates and products in Peptacetobacter hiranonis DSM 13275: 7alpha-hydroxy-3-oxochol-4-en-24-oyl-CoA -> 3-oxochola-4,6-dien-24-oyl-CoA [Bhowmik 2016]
Substrates and products in Peptacetobacter hiranonis DSM 13275: 7alpha-hydroxy-3-oxochol-4-en-24-oate -> 3-oxochola-4,6-dien-24-oate [Bhowmik 2016]

Protein in [Clostridium] hylemonae DSM 15053: baiE (B4YSU1) [Bhowmik 2016]
Natural substrates and products in [Clostridium] hylemonae DSM 15053: 7alpha-hydroxy-3-oxochol-4-en-24-oyl-CoA -> 3-oxochola-4,6-dien-24-oyl-CoA [Bhowmik 2016]
Substrates and products in [Clostridium] hylemonae DSM 15053: 7alpha-hydroxy-3-oxochol-4-en-24-oate -> 3-oxochola-4,6-dien-24-oate [Bhowmik 2016]

Protein in [Clostridium] scindens ATCC 35704: B0NI18 [Bhowmik 2016]
Natural substrates and products in [Clostridium] scindens ATCC 35704: 7alpha-hydroxy-3-oxochol-4-en-24-oyl-CoA -> 3-oxochola-4,6-dien-24-oyl-CoA [Bhowmik 2016]
Substrates and products in [Clostridium] scindens ATCC 35704: 7alpha-hydroxy-3-oxochol-4-en-24-oate -> 3-oxochola-4,6-dien-24-oate [Bhowmik 2016]

Protein in [Clostridium] scindens VPI 12708: baiE (P19412) [Bhowmik 2016]
Natural substrates and products in [Clostridium] scindens VPI 12708: 7alpha-hydroxy-3-oxochol-4-en-24-oyl-CoA -> 3-oxochola-4,6-dien-24-oyl-CoA [Bhowmik 2016]
Substrates and products in [Clostridium] scindens VPI 12708: 7alpha-hydroxy-3-oxochol-4-en-24-oate -> 3-oxochola-4,6-dien-24-oate [Bhowmik 2016]

Protein in Clostridium sp. TO-931: studied in [Wells 2000]
Natural substrates and products in Clostridium sp. TO-931: 7alpha,12alpha-dihydroxy-3-oxochol-4-enoate -> 12alpha-hydroxy-3-oxocholate-4,6-dienoate [Wells 2000]

References:
[Wells 2000] Wells, J.E.; Hylemon, P.B. Identification and characterization of a bile acid 7alpha-dehydroxylation operon in Clostridium sp. strain TO-931, a highly active 7alpha-dehydroxylating strain isolated from human feces (2000), Appl. Environ. Microbiol., 66, 1107-1113.
[Kitahara 2001] Kitahara, M.; Takamine, F.; Imamura, T.; Benno, Y. Clostridium hiranonis sp. nov., a human intestinal bacterium with bile acid 7alpha-dehydroxylating activity (2001), Int. J. Syst. Evol. Microbiol., 51, 39-44.
[Coleman 1987] Coleman, J.P.; White, W.B.; Egestad, B.; Sjoevall, J.; Hylemon, P.B. Biosynthesis of a novel bile acid nucleotide and mechanism of 7alpha-dehydroxylation by an intestinal Eubacterium species (1987), J. Biol. Chem., 262, 4701-4707.
[Dawson 1996] Dawson, J.A.; Mallonee, D.H.; Bjorkhem, I.; Hylemon, P.B. Expression and characterization of a C24 bile acid 7alpha-dehydratase from Eubacterium sp. strain VPI 12708 in Escherichia coli (1996), J. Lipid Res., 37, 1258-1267.
[Bhowmik 2016] Bhowmik, S.; Chiu, H.P.; Jones, D.H.; Chiu, H.J.; Miller, M.D.; Xu, Q.; Farr, C.L.; Ridlon, J.M.; Wells, J.E.; Elsliger, M.A.; Wilson, I.A.; Hylemon, P.B.; Lesley, S.A. Structure and functional characterization of a bile acid 7alpha dehydratase BaiE in secondary bile acid synthesis (2016), Proteins, 84, 316-331.